Reaction: H2O + p-Nitrophenyl-alpha-D-mannoside <-> alpha-D-Mannose + p-Nitrophenol (SABIO-RK)
MetaNetX Reaction: MNXR134060

Rattus norvegicus: alpha-mannosidase (EC 3.2.1.24), Man2c1 (P21139). Source: Effects of several alcohols on glycosidase activities in rat liver and brain (PMID 1499277).
  - H2O + p-Nitrophenyl-alpha-D-mannoside => p-Nitrophenol + alpha-D-Mannose; tissue liver; rate law Michaelis-Menten; pH 4.5, 37 °C; Km(p-Nitrophenyl-alpha-D-mannoside) 0.01224 ± 0.00192 M, concentration(p-Nitrophenyl-alpha-D-mannoside) 0.0004 to 0.0064 M, Vmax 2.283e-08 ± 8.834e-09 katal g^-1
  - p-Nitrophenyl-alpha-D-mannoside + H2O => alpha-D-Mannose + p-Nitrophenol; tissue liver; rate law Michaelis-Menten; pH 4.5, 37 °C; concentration(p-Nitrophenyl-alpha-D-mannoside) 0.0004 to 0.0064 M, Km(p-Nitrophenyl-alpha-D-mannoside) 0.01424 ± 0.00305 M, Vmax 3.283e-08 ± 1.217e-08 katal g^-1
  - H2O + p-Nitrophenyl-alpha-D-mannoside => alpha-D-Mannose + p-Nitrophenol; tissue liver; rate law Michaelis-Menten; pH 4.5, 37 °C; Vmax 2.133e-08 ± 2.333e-09 katal g^-1, concentration(p-Nitrophenyl-alpha-D-mannoside) 0.0004 to 0.0064 M, Km(p-Nitrophenyl-alpha-D-mannoside) 0.0136 ± 0.00032 M
  - p-Nitrophenyl-alpha-D-mannoside + H2O => alpha-D-Mannose + p-Nitrophenol; tissue liver; rate law Michaelis-Menten; pH 4.5, 37 °C; concentration(p-Nitrophenyl-alpha-D-mannoside) 0.0004 to 0.0064 M, Vmax 3.25e-08 ± 1.467e-08 katal g^-1, Km(p-Nitrophenyl-alpha-D-mannoside) 0.01346 ± 0.00117 M
  - p-Nitrophenyl-alpha-D-mannoside + H2O => p-Nitrophenol + alpha-D-Mannose; tissue liver; rate law Michaelis-Menten; pH 4.5, 37 °C; Vmax 2.783e-08 ± 1e-08 katal g^-1, concentration(p-Nitrophenyl-alpha-D-mannoside) 0.0004 to 0.0064 M, Km(p-Nitrophenyl-alpha-D-mannoside) 0.01335 ± 0.0025 M